Reaction: H+ + NADPH + O2 + Androst-4-ene-3,17-dione <-> H2O + NADP+ + 19-Hydroxyandrost-4-ene-3,17-dione (SABIO-RK)